Estramustine
Homo sapiens, Comparative Toxicogenomics Database, MeSH D004961

Estramustine results in increased phosphorylation of protein:
- BCL2 (PMID 11763419)

Estramustine results in increased expression of protein:
- KRT18 (PMID 16685278)

Effects on cell and tissue processes:
- Estramustine results in increased apoptotic DNA fragmentation, in Ovary, Cell Line, Tumor (PMID 10375110)
- Estramustine results in increased apoptotic process, in Ovary, Cell Line, Tumor (PMID 10375110)
- Estramustine results in decreased cell cycle, in Ovary, Cell Line, Tumor (PMID 10375110)
- Estramustine affects monoatomic ion transport, in Neuroglia, Cell Line (PMID 12200602)
- Granisetron affects the reaction [Estramustine affects monoatomic ion transport], in Neuroglia, Cell Line (PMID 12200602)
- Ondansetron affects the reaction [Estramustine affects monoatomic ion transport], in Neuroglia, Cell Line (PMID 12200602)
- Estramustine results in increased regulation of cell size, in Neuroglia, Cell Line (PMID 12200602)
- Ondansetron inhibits the reaction [Estramustine results in increased regulation of cell size], in Neuroglia, Cell Line (PMID 12200602)
